Avpr2 (MGI:MGI:88123)
Organism: Mus musculus
Type: Gene Ontology causal activity model

Annotated activities:
- Avpr2 acts causally upstream of or within response to cytokine (occurs in monocyte) [mutant phenotype: PMID 10395695]
- Avpr2 acts causally upstream of or within response to cytokine (occurs in neutrophil) [mutant phenotype: PMID 10395695]
- Avpr2 acts causally upstream of or within type II interferon production [mutant phenotype: PMID 10395695]
- Avpr2 acts causally upstream of or within response to cytokine (occurs in fibroblast) [mutant phenotype: PMID 10395695]
- Avpr2 has signaling receptor activity; part of positive regulation of intracellular signal transduction [genetic interaction, mutant phenotype: PMID 10395695]